MNXR158899: HMR 9716

Reaction: deoxycholoyl-CoA (MNXM1104465) [side 1] = deoxycholoyl-CoA (MNXM1104465) [side 2]
Mass and charge balanced. Transport between compartments.
Compounds:
- deoxycholoyl-CoA (MNXM1104465; chebi:58810), C45H70N7O19P3S, charge -4, SMILES C[C@H](CCC(=O)SCCNC(=O)CCNC(=O)[C@H](O)C(C)(C)COP(=O)([O-])OP(=O)([O-])OC[C@H]1O[C@@H](N2C=NC3=C2N=CN=C3N)[C@H](O)[C@@H]1OP(=O)([O-])[O-])[C@H]1CC[C@H]2[C@@H]3CC[C@@H]4C[C@H](O)CC[C@]4(C)[C@H]3C[C@H](O)[C@]12C

The same reaction in each source database:
- BiGG HMR_9716 (HMR 9716): Deoxycholoyl-CoA [cytosol] = Deoxycholoyl-CoA [endoplasmic reticulum]
- VMH HMR_1836: deoxycholoyl-CoA [cytosol] => deoxycholoyl-CoA [peroxisome]
- VMH HMR_9716: deoxycholoyl-CoA [endoplasmic reticulum] => deoxycholoyl-CoA [cytosol]
